# protein TBF1
KEGG ortholog K22485
Symbol: TBF1

Functional classification:
* KEGG Orthology (KO) > Brite Hierarchies > Protein families: genetic information processing > DNA replication proteins
* DNA replication proteins > Eukaryotic type > DNA Replication Termination Factors > Other termination factors

Genes in model organisms:
* Saccharomyces cerevisiae (budding yeast): TBF1
* Schizosaccharomyces pombe (fission yeast): tbf1

References:
* Koering CE et al. Identification of high affinity Tbf1p-binding sites within the budding yeast genome. Nucleic Acids Res 28:2519-26 (2000) doi:10.1093/nar/28.13.2519
